RHEA:10164: phosphopyruvate hydratase (part 2 of 3)

Enzyme classification: EC 4.2.1.11, phosphopyruvate hydratase
Equation: (2R)-2-phosphoglycerate = phosphoenolpyruvate + H2O
Left side:
- (2R)-2-phosphoglycerate [2-phosphonato-D-glycerate(3−)]: CHEBI:58289; formula C3H4O7P, charge -3; SMILES O=C([O-])[C@@H](CO)OP(=O)([O-])[O-]
Right side:
- phosphoenolpyruvate [phosphonatoenolpyruvate]: CHEBI:58702; formula C3H2O6P, charge -3; SMILES C=C(OP(=O)([O-])[O-])C(=O)[O-]
- H2O [water]: CHEBI:15377; formula H2O, charge 0; SMILES O
Reaction SMILES (left to right): O=C([O-])[C@@H](CO)OP(=O)([O-])[O-]>>C=C(OP(=O)([O-])[O-])C(=O)[O-].[H]O[H]
Status: approved, chemically balanced.
Gene Ontology function: GO:0004634 phosphopyruvate hydratase activity
Cross-references: M-CSA M0311; Reactome R-HSA-71660.5; Reactome R-HSA-70494.5; EcoCyc 2PGADEHYDRAT-RXN; MetaCyc 2PGADEHYDRAT-RXN; KEGG R00658

- Desulfitobacterium hafniense (strain Y51): eno2, Enolase 2 (Q24MW5; by sequence model); eno1, Enolase 1 (Q24YW4; by sequence model)
- Desulforapulum autotrophicum (strain ATCC 43914 / DSM 3382 / VKM B-1955 / HRM2) (Desulfobacterium autotrophicum): eno, Enolase (C0QI43; by sequence model)
- Desulfosudis oleivorans (strain DSM 6200 / JCM 39069 / Hxd3) (Desulfococcus oleovorans): eno, Enolase (A8ZSY5; by sequence model)
- Desulfotalea psychrophila (strain LSv54 / DSM 12343): eno, Enolase (Q6AM97; by sequence model)
- Desulfovibrio desulfuricans (strain ATCC 27774 / DSM 6949 / MB): eno, Enolase (B8J467; by sequence model)
- Dichelobacter nodosus (strain VCS1703A): eno, Enolase (A5EW24; by sequence model)
- Dictyoglomus thermophilum (strain ATCC 35947 / DSM 3960 / H-6-12): eno, Enolase (B5YF30; by sequence model)
- Dictyoglomus turgidum (strain DSM 6724 / Z-1310): eno, Enolase (B8E0W1; by sequence model)
- Dictyostelium discoideum (Social amoeba): enoA, Enolase A (Q54RK5); enoB, Enolase B (Q55F83)
- Dinoroseobacter shibae (strain DSM 16493 / NCIMB 14021 / DFL 12): eno, Enolase (A8LQL4; by sequence model)
- Doryteuthis pealeii (Longfin inshore squid) (Loligo pealeii): Enolase (O02654)
- Drosophila melanogaster (Fruit fly): Eno, Enolase (P15007)
- Ectopseudomonas mendocina (strain ymp) (Pseudomonas mendocina): eno, Enolase (A4XWS1; by sequence model)
- Edwardsiella ictaluri (strain 93-146): eno, Enolase (C5B8X2; by sequence model)
- Ehrlichia canis (strain Jake): eno, Enolase (Q3YRX9; by sequence model)
- Ehrlichia chaffeensis (strain ATCC CRL-10679 / Arkansas): eno, Enolase (Q2GGS6; by sequence model)
- Ehrlichia ruminantium (strain Gardel): eno, Enolase (Q5FH95; by sequence model)
- Ehrlichia ruminantium (strain Welgevonden): eno, Enolase (Q5HB46; by sequence model)
- Ehrlichia sennetsu (strain ATCC VR-367 / Miyayama) (Neorickettsia sennetsu): eno, Enolase (Q2GD37; by sequence model)
- Eimeria tenella (Coccidian parasite): ENO, Enolase (Q967Y8)
- Elusimicrobium minutum (strain Pei191): eno, Enolase (B2KBA5; by sequence model)
- Endomicrobium trichonymphae: eno, Enolase (B1GYL7; by sequence model)
- Enterobacter sp. (strain 638): eno, Enolase (A4WDW7; by sequence model)
- Enterococcus faecalis (strain ATCC 700802 / V583): eno, Enolase (P0DM31; by sequence model)
- Enterococcus faecalis (strain TX4000 / JH2-2): eno, Enolase (E6ER18; by sequence model)
- Eremothecium gossypii (strain ATCC 10895 / CBS 109.51 / FGSC 9923 / NRRL Y-1056) (Yeast) (Ashbya gossypii): ENO, Enolase (Q756H2)
- Erwinia tasmaniensis (strain DSM 17950 / CFBP 7177 / CIP 109463 / NCPPB 4357 / Et1/99): eno, Enolase (B2VFY8; by sequence model)
- Erythrobacter litoralis (strain HTCC2594): eno, Enolase (Q2NAQ1; by sequence model)
- Escherichia coli (strain 55989 / EAEC): eno, Enolase (B7LEJ8; by sequence model)
- Escherichia coli (strain ATCC 8739 / DSM 1576 / NBRC 3972 / NCIMB 8545 / WDCM 00012 / Crooks): eno, Enolase (B1IU62; by sequence model)
- Escherichia coli (strain K12 / DH10B): eno, Enolase (B1XDI9; by sequence model)
- Escherichia coli (strain K12 / MC4100 / BW2952): eno, Enolase (C4ZZT2; by sequence model)
- Escherichia coli (strain SE11): eno, Enolase (B6I6H5; by sequence model)
- Escherichia coli (strain SMS-3-5 / SECEC): eno, Enolase (B1LQB2; by sequence model)
- Escherichia coli (strain UTI89 / UPEC): eno, Enolase (Q1R7R4; by sequence model)
- Escherichia coli O127:H6 (strain E2348/69 / EPEC): eno, Enolase (B7UHJ5; by sequence model)
- Escherichia coli O139:H28 (strain E24377A / ETEC): eno, Enolase (A7ZQM2; by sequence model)
- Escherichia coli O157:H7: eno, Enolase (P0A6Q1; by sequence model)
- Escherichia coli O157:H7 (strain EC4115 / EHEC): eno, Enolase (B5Z3E3; by sequence model)
- Escherichia coli O17:K52:H18 (strain UMN026 / ExPEC): eno, Enolase (B7N715; by sequence model)
- Escherichia coli O1:K1 / APEC: eno, Enolase (A1AEW7; by sequence model)
- Escherichia coli O45:K1 (strain S88 / ExPEC): eno, Enolase (B7MLA0; by sequence model)
- Escherichia coli O6:H1 (strain CFT073 / ATCC 700928 / UPEC): eno, Enolase (P0A6Q0; by sequence model)
- Escherichia coli O6:K15:H31 (strain 536 / UPEC): eno, Enolase (Q0TE80; by sequence model)
- Escherichia coli O7:K1 (strain IAI39 / ExPEC): eno, Enolase (B7NV69; by sequence model)
- Escherichia coli O8 (strain IAI1): eno, Enolase (B7LXJ5; by sequence model)
- Escherichia coli O81 (strain ED1a): eno, Enolase (B7MZ75; by sequence model)
- Escherichia coli O9:H4 (strain HS): eno, Enolase (A8A3R4; by sequence model)
- Escherichia fergusonii (strain ATCC 35469 / DSM 13698 / CCUG 18766 / IAM 14443 / JCM 21226 / LMG 7866 / NBRC 102419 / NCTC 12128 / CDC 0568-73): eno, Enolase (B7LWP5; by sequence model)
- Exiguobacterium artemiae (strain DSM 17290 / CCUG 55495 / CIP 109462 / JCM 13490 / 255-15) (Exiguobacterium sibiricum): eno, Enolase (B1YLD8; by sequence model)
- Exiguobacterium sp. (strain ATCC BAA-1283 / AT1b): eno, Enolase (C4L5H4; by sequence model)
- Fasciola hepatica (Liver fluke): ENO, Enolase (Q27655)
- Fervidobacterium nodosum (strain ATCC 35602 / DSM 5306 / Rt17-B1): eno, Enolase (A7HNS8; by sequence model)
- Finegoldia magna (strain ATCC 29328 / DSM 20472 / WAL 2508) (Peptostreptococcus magnus): eno, Enolase (B0S1G7; by sequence model)
- Flavobacterium johnsoniae (strain ATCC 17061 / DSM 2064 / JCM 8514 / BCRC 14874 / CCUG 350202 / NBRC 14942 / NCIMB 11054 / UW101) (Cytophaga johnsonae): eno, Enolase (A5FN12; by sequence model)
- Flavobacterium psychrophilum (strain ATCC 49511 / DSM 21280 / CIP 103535 / JIP02/86): eno, Enolase (A6GZ69; by sequence model)
- Francisella tularensis subsp. holarctica (strain LVS): eno, Enolase (Q2A278; by sequence model)
- Francisella tularensis subsp. holarctica (strain OSU18): eno, Enolase (Q0BKV1; by sequence model)
- Francisella tularensis subsp. novicida (strain ATCC 15482 / CCUG 33449 / U112): eno, Enolase (A0Q5J9; by sequence model)
- Francisella tularensis subsp. tularensis (strain FSC 198): eno, Enolase (Q14IC0; by sequence model)
- Francisella tularensis subsp. tularensis (strain SCHU S4 / Schu 4): eno, Enolase (Q5NGW8; by sequence model)
- Frankia alni (strain DSM 45986 / CECT 9034 / ACN14a): eno, Enolase (Q0RCG8; by sequence model)
- Frankia casuarinae (strain DSM 45818 / CECT 9043 / HFP020203 / CcI3): eno, Enolase (Q2J619; by sequence model)
- Fusobacterium nucleatum subsp. nucleatum (strain ATCC 25586 / DSM 15643 / BCRC 10681 / CIP 101130 / JCM 8532 / KCTC 2640 / LMG 13131 / VPI 4355): eno, Enolase (Q8RI55; by sequence model)
- Gadus morhua (Atlantic cod): ENO3, Beta-enolase (B3A0L6; physiological direction left-to-right and right-to-left; by similarity)
- Gallus gallus (Chicken): ENO2, Gamma-enolase (O57391; physiological direction left-to-right and right-to-left; by similarity); ENO3, Beta-enolase (P07322; physiological direction left-to-right and right-to-left; by similarity); ENO1, Alpha-enolase (P51913; physiological direction left-to-right and right-to-left; by similarity)
- Gemmatimonas aurantiaca (strain DSM 14586 / JCM 11422 / NBRC 100505 / T-27): eno, Enolase (C1A7Y3; by sequence model)
- Geobacillus kaustophilus (strain HTA426): eno, Enolase (Q5KVE7; by sequence model)
- Geobacillus sp. (strain WCH70): eno, Enolase (C5D7M1; by sequence model)
- Geobacillus thermodenitrificans (strain NG80-2): eno, Enolase (A4ISP4; by sequence model)
- Geobacter metallireducens (strain ATCC 53774 / DSM 7210 / GS-15): eno, Enolase (Q39T27; by sequence model)
- Geobacter sp. (strain M21): eno, Enolase (C6E471; by sequence model)
- Geobacter sulfurreducens (strain ATCC 51573 / DSM 12127 / PCA): eno, Enolase (Q74AR6; by sequence model)
- Geotalea daltonii (strain DSM 22248 / JCM 15807 / FRC-32) (Geobacter daltonii): eno, Enolase (B9M3M1; by sequence model)
- Geotalea uraniireducens (strain Rf4) (Geobacter uraniireducens): eno, Enolase (A5GEW5; by sequence model)
- Gillisella ampelina (strain ATCC BAA-846 / DSM 112012 / S4) (Agrobacterium vitis): eno, Enolase (B9JW75; by sequence model)
- Glaesserella parasuis serovar 5 (strain SH0165) (Haemophilus parasuis): eno, Enolase (B8F8L5; by sequence model)
- Gloeobacter violaceus (strain ATCC 29082 / PCC 7421): eno, Enolase (Q7NIR1; by sequence model)
- Gloeothece citriformis (strain PCC 7424) (Cyanothece sp. (strain PCC 7424)): eno, Enolase (B7KL24; by sequence model)
- Gluconacetobacter diazotrophicus (strain ATCC 49037 / DSM 5601 / CCUG 37298 / CIP 103539 / LMG 7603 / PAl5): eno, Enolase (A9HJ75; by sequence model)
- Gluconobacter oxydans (strain 621H) (Gluconobacter suboxydans): eno, Enolase (Q5FNN5; by sequence model)
- Granulibacter bethesdensis (strain ATCC BAA-1260 / CGDNIH1): eno, Enolase (Q0BSX3; by sequence model)
- Haemophilus ducreyi (strain 35000HP / ATCC 700724): eno, Enolase (Q7VNM6; by sequence model)
- Haemophilus influenzae (strain 86-028NP): eno, Enolase (Q4QLX6; by sequence model)
- Haemophilus influenzae (strain ATCC 51907 / DSM 11121 / KW20 / Rd): eno, Enolase (P43806; by sequence model)
- Haemophilus influenzae (strain PittEE): eno, Enolase (A5UDD6; by sequence model)
- Haemophilus influenzae (strain PittGG): eno, Enolase (A5UI73; by sequence model)
- Hahella chejuensis (strain KCTC 2396): eno, Enolase (Q2SKX0; by sequence model)
- Halalkalibacterium halodurans (strain ATCC BAA-125 / DSM 18197 / FERM 7344 / JCM 9153 / C-125) (Bacillus halodurans): eno, Enolase (Q9K717; by sequence model)
- Haloarcula marismortui (strain ATCC 43049 / DSM 3752 / JCM 8966 / VKM B-1809) (Halobacterium marismortui): eno, Enolase (P29201; by sequence model)
- Halobacterium salinarum (strain ATCC 29341 / DSM 671 / R1): eno, Enolase (B0R4Y8; by sequence model)
- Halobacterium salinarum (strain ATCC 700922 / JCM 11081 / NRC-1) (Halobacterium halobium): eno, Enolase (Q9HQI9; by sequence model)
- Haloquadratum walsbyi (strain DSM 16790 / HBSQ001): eno, Enolase (Q18G62; by sequence model)
- Halorhodospira halophila (strain DSM 244 / SL1) (Ectothiorhodospira halophila (strain DSM 244 / SL1)): eno, Enolase (A1WWZ2; by sequence model)
- Halorubrum lacusprofundi (strain ATCC 49239 / DSM 5036 / JCM 8891 / ACAM 34): eno, Enolase (B9LPW6; by sequence model)
- Hamiltonella defensa subsp. Acyrthosiphon pisum (strain 5AT): eno, Enolase (C4K4K1; by sequence model)
- Helicobacter acinonychis (strain Sheeba): eno, Enolase (Q17YV0; by sequence model)
- Helicobacter hepaticus (strain ATCC 51449 / 3B1): eno, Enolase (Q7VIH4; by sequence model)
- Helicobacter pylori (strain ATCC 700392 / 26695) (Campylobacter pylori): eno, Enolase (P48285; by sequence model)
- Helicobacter pylori (strain DSM 105292 / G27): eno, Enolase (B5Z9S9; by sequence model)
- Helicobacter pylori (strain HPAG1): eno, Enolase (Q1CV03; by sequence model)
- Helicobacter pylori (strain J99 / ATCC 700824) (Campylobacter pylori J99): eno, Enolase (Q9ZMS6; by sequence model)
- Helicobacter pylori (strain P12): eno, Enolase (B6JPQ2; by sequence model)
- Helicobacter pylori (strain Shi470): eno, Enolase (B2URY4; by sequence model)
- Herminiimonas arsenicoxydans: eno, Enolase (A4G737; by sequence model)
- Hevea brasiliensis (Para rubber tree) (Siphonia brasiliensis): ENO2, Enolase 2 (Q9LEI9); ENO1, Enolase 1 (Q9LEJ0)
- Histophilus somni (strain 129Pt) (Haemophilus somnus): eno, Enolase (Q0I1Z1; by sequence model)
- Histophilus somni (strain 2336) (Haemophilus somnus): eno, Enolase (B0UV89; by sequence model)
- Homarus gammarus (European lobster) (Homarus vulgaris): Enolase (P56252)
- Hydrogenobaculum sp. (strain Y04AAS1): eno, Enolase (B4U9X7; by sequence model)
- Hydrogenovibrio crunogenus (strain DSM 25203 / XCL-2) (Thiomicrospira crunogena): eno, Enolase (Q31G68; by sequence model)
- Hyphomonas neptunium (strain ATCC 15444): eno, Enolase (Q0C0R3; by sequence model)
- Idiomarina loihiensis (strain ATCC BAA-735 / DSM 15497 / L2-TR): eno, Enolase (Q5R143; by sequence model)
- Imperata cylindrica (Cogon grass): Enolase (P84208; by similarity)
- Jannaschia sp. (strain CCS1): eno, Enolase (Q28RE8; by sequence model)
- Janthinobacterium sp. (strain Marseille) (Minibacterium massiliensis): eno, Enolase (A6SXG3; by sequence model)
- Kineococcus radiotolerans (strain ATCC BAA-149 / DSM 14245 / SRS30216): eno, Enolase (A6W6X2; by sequence model)
- Klebsiella pneumoniae subsp. pneumoniae (strain ATCC 700721 / MGH 78578): eno, Enolase (A6TD53; by sequence model)
- Klebsiella variicola (strain 342) (Klebsiella pneumoniae): eno, Enolase (B5XV19; by sequence model)
- Kluyveromyces lactis (strain ATCC 8585 / CBS 2359 / DSM 70799 / NBRC 1267 / NRRL Y-1140 / WM37) (Yeast) (Candida sphaerica): ENO, Enolase (Q70CP7)
- Kocuria rhizophila (strain ATCC 9341 / DSM 348 / NBRC 103217 / DC2201): eno, Enolase (B2GM13; by sequence model)
- Koribacter versatilis (strain Ellin345): eno, Enolase (Q1ISS7; by sequence model)
- Lachnoclostridium phytofermentans (strain ATCC 700394 / DSM 18823 / ISDg) (Clostridium phytofermentans): eno, Enolase (A9KQ46; by sequence model)
- Lachnospira eligens (strain ATCC 27750 / DSM 3376 / VPI C15-48 / C15-B4) (Eubacterium eligens): eno, Enolase (C4Z1M9; by sequence model)
- Lacticaseibacillus casei (strain BL23) (Lactobacillus casei): eno, Enolase (B3WCW7; by sequence model)
- Lacticaseibacillus paracasei (strain ATCC 334 / BCRC 17002 / CCUG 31169 / CIP 107868 / KCTC 3260 / NRRL B-441) (Lactobacillus paracasei): eno, Enolase (Q03AK4; by sequence model)
- Lactiplantibacillus plantarum (strain ATCC BAA-793 / NCIMB 8826 / WCFS1) (Lactobacillus plantarum): eno2, Enolase 2 (Q88VW2; by sequence model); eno1, Enolase 1 (Q88YH3; by sequence model)
- Lactobacillus acidophilus (strain ATCC 700396 / NCK56 / N2 / NCFM): eno, Enolase (Q5FKM6; by sequence model)
- Lactobacillus delbrueckii subsp. bulgaricus (strain ATCC 11842 / DSM 20081 / BCRC 10696 / JCM 1002 / NBRC 13953 / NCIMB 11778 / NCTC 12712 / WDCM 00102 / Lb 14): eno, Enolase (Q1G9S9; by sequence model)
- Lactobacillus delbrueckii subsp. bulgaricus (strain ATCC BAA-365 / Lb-18): eno, Enolase (Q049Y3; by sequence model)
- Lactobacillus gasseri (strain ATCC 33323 / DSM 20243 / BCRC 14619 / CIP 102991 / JCM 1131 / KCTC 3163 / NCIMB 11718 / NCTC 13722 / AM63): eno2, Enolase 2 (Q042F4; by sequence model); eno1, Enolase 1 (Q043Z5; by sequence model)
- Lactobacillus helveticus (strain DPC 4571): eno, Enolase (A8YUV4; by sequence model)
- Lactobacillus johnsonii (strain CNCM I-12250 / La1 / NCC 533): eno3, Enolase 3 (Q74IV0; by sequence model); eno2, Enolase 2 (Q74J64; by sequence model); eno1, Enolase 1 (Q74K78; by sequence model)
- Lactococcus lactis subsp. cremoris (strain MG1363): eno, Enolase (A2RIX1; by sequence model)
- Lactococcus lactis subsp. cremoris (strain SK11): eno2, Enolase 2 (Q030Y9; by sequence model); eno1, Enolase 1 (Q032H8; by sequence model)
- Lactococcus lactis subsp. lactis (strain IL1403) (Streptococcus lactis): eno1, Enolase 1 (Q9CHS7; by sequence model); eno2, Enolase 2 (Q9CIT0; by sequence model)
- Laribacter hongkongensis (strain HLHK9): eno, Enolase (C1DCC3; by sequence model)
- Latilactobacillus sakei subsp. sakei (strain 23K) (Lactobacillus sakei subsp. sakei): eno, Enolase (Q38Y18; by sequence model)
- Lawsonia intracellularis (strain PHE/MN1-00): eno, Enolase (Q1MS78; by sequence model)
- Legionella pneumophila (strain Corby): eno, Enolase (A5IDM2; by sequence model)
- Legionella pneumophila (strain Lens): eno, Enolase (Q5WV02; by sequence model)
- Legionella pneumophila (strain Paris): eno, Enolase (Q5X3L4; by sequence model)
- Legionella pneumophila subsp. pneumophila (strain Philadelphia 1 / ATCC 33152 / DSM 7513): eno, Enolase (Q5ZTX1; by sequence model)
- Leifsonia xyli subsp. xyli (strain CTCB07): eno, Enolase (Q6ADR6; by sequence model)
- Leptospira biflexa serovar Patoc (strain Patoc 1 / ATCC 23582 / Paris): eno, Enolase (B0SRL5; by sequence model)
- Leptospira biflexa serovar Patoc (strain Patoc 1 / Ames): eno, Enolase (B0S8S8; by sequence model)
- Leptospira borgpetersenii serovar Hardjo-bovis (strain JB197): eno, Enolase (Q04SI9; by sequence model)
- Leptospira borgpetersenii serovar Hardjo-bovis (strain L550): eno, Enolase (Q050L5; by sequence model)
- Leptospira interrogans serogroup Icterohaemorrhagiae serovar Lai (strain 56601): eno, Enolase (Q8F4T8; by sequence model)
- Leptospira interrogans serogroup Icterohaemorrhagiae serovar copenhageni (strain Fiocruz L1-130): eno, Enolase (Q72QZ8; by sequence model)
- Leptothrix cholodnii (strain ATCC 51168 / LMG 8142 / SP-6) (Leptothrix discophora (strain SP-6)): eno, Enolase (B1Y4K4; by sequence model)
- Leuconostoc citreum (strain KM20): eno, Enolase (B1MVW3; by sequence model)
- Leuconostoc mesenteroides subsp. mesenteroides (strain ATCC 8293 / DSM 20343 / BCRC 11652 / CCM 1803 / JCM 6124 / NCDO 523 / NBRC 100496 / NCIMB 8023 / NCTC 12954 / NRRL B-1118 / 37Y): eno, Enolase (Q03ZK4; by sequence model)
- Levilactobacillus brevis (strain ATCC 367 / BCRC 12310 / CIP 105137 / JCM 1170 / LMG 11437 / NCIMB 947 / NCTC 947) (Lactobacillus brevis): eno, Enolase (Q03SL5; by sequence model)
- Ligilactobacillus salivarius (strain UCC118) (Lactobacillus salivarius): eno, Enolase (Q1WSY0; by sequence model)
- Limosilactobacillus fermentum (strain NBRC 3956 / LMG 18251) (Lactobacillus fermentum): eno, Enolase (B2GAM0; by sequence model)
- Listeria innocua serovar 6a (strain ATCC BAA-680 / CLIP 11262): eno, Enolase (P64075; by sequence model)
- Listeria monocytogenes serotype 1/2a (strain 10403S): eno, Enolase (A0A0H3GN27; by sequence model)
- Listeria monocytogenes serotype 4a (strain HCC23): eno, Enolase (B8DDA1; by sequence model)
- Listeria monocytogenes serotype 4b (strain CLIP80459): eno, Enolase (C1KY94; by sequence model)
- Listeria monocytogenes serotype 4b (strain F2365): eno, Enolase (Q71WX1; by sequence model)
- Listeria monocytogenes serovar 1/2a (strain ATCC BAA-679 / EGD-e): eno, Enolase (P64074; by sequence model)
- Listeria welshimeri serovar 6b (strain ATCC 35897 / DSM 20650 / CCUG 15529 / CIP 8149 / NCTC 11857 / SLCC 5334 / V8): eno, Enolase (A0ALD9; by sequence model)
- Lysinibacillus sphaericus (strain C3-41): eno, Enolase (B1HVS4; by sequence model)
- Macaca fascicularis (Crab-eating macaque) (Cynomolgus monkey): ENO1, Alpha-enolase (Q4R5L2; physiological direction left-to-right and right-to-left; by similarity)
- Macrococcoides caseolyticum (strain JCSC5402) (Macrococcus caseolyticus): eno, Enolase (B9EAH1; by sequence model)
- Magnetococcus marinus (strain ATCC BAA-1437 / JCM 17883 / MC-1): eno, Enolase (A0L7X8; by sequence model)
- Malacoplasma penetrans (strain HF-2) (Mycoplasma penetrans): eno, Enolase (Q8EW32; by sequence model)
- Mannheimia succiniciproducens (strain KCTC 0769BP / MBEL55E): eno, Enolase (Q65VZ7; by sequence model)
- Maricaulis maris (strain MCS10) (Caulobacter maris): eno, Enolase (Q0APT2; by sequence model)
- Maridesulfovibrio salexigens (strain ATCC 14822 / DSM 2638 / NCIMB 8403 / VKM B-1763) (Desulfovibrio salexigens): eno, Enolase (C6BSL8; by sequence model)
- Marinobacter nauticus (strain ATCC 700491 / DSM 11845 / VT8) (Marinobacter aquaeolei): eno, Enolase (A1TZ48; by sequence model)
- Marinomonas sp. (strain MWYL1): eno, Enolase (A6VUU9; by sequence model)
- Mastigamoeba balamuthi (Phreatamoeba balamuthi): ENOL, Enolase (Q9U615)
- Mesembryanthemum crystallinum (Common ice plant) (Cryophytum crystallinum): PGH1, Enolase (Q43130)
- Mesocricetus auratus (Golden hamster): ENO1, Alpha-enolase (P86210; physiological direction left-to-right and right-to-left; by similarity)
- Mesomycoplasma hyopneumoniae (strain 232) (Mycoplasma hyopneumoniae): eno, Enolase (Q601S2; by sequence model)
- Mesomycoplasma hyopneumoniae (strain 7448) (Mycoplasma hyopneumoniae): eno, Enolase (Q4A8B5; by sequence model)
- Mesomycoplasma hyopneumoniae (strain J / ATCC 25934 / NCTC 10110) (Mycoplasma hyopneumoniae): eno, Enolase (Q4AA88; by sequence model)
- Mesomycoplasma hyorhinis (strain HUB-1) (Mycoplasma hyorhinis): eno, Enolase (P0DXB0; by sequence model)
- Mesoplasma florum (strain ATCC 33453 / NBRC 100688 / NCTC 11704 / L1) (Acholeplasma florum): eno, Enolase (Q6F0Z7; by sequence model)
- Mesorhizobium japonicum (strain LMG 29417 / CECT 9101 / MAFF 303099) (Mesorhizobium loti (strain MAFF 303099)): eno, Enolase (Q98MZ3; by sequence model)
- Metallosphaera sedula (strain ATCC 51363 / DSM 5348 / JCM 9185 / NBRC 15509 / TH2): eno, Enolase (A4YHC1; by sequence model)
- Metamycoplasma arthritidis (strain 158L3-1) (Mycoplasma arthritidis): eno, Enolase (B3PNH6; by sequence model)
- Methanocaldococcus jannaschii (strain ATCC 43067 / DSM 2661 / JAL-1 / JCM 10045 / NBRC 100440) (Methanococcus jannaschii): eno, Enolase (Q60173; by sequence model)
- Methanocella arvoryzae (strain DSM 22066 / NBRC 105507 / MRE50): eno, Enolase (Q0W8C9; by sequence model)
- Methanococcoides burtonii (strain DSM 6242 / NBRC 107633 / OCM 468 / ACE-M): eno, Enolase (Q12VE5; by sequence model)
- Methanococcus aeolicus (strain ATCC BAA-1280 / DSM 17508 / OCM 812 / Nankai-3): eno, Enolase (A6UUM2; by sequence model)
- Methanococcus maripaludis (strain C5 / ATCC BAA-1333): eno, Enolase (A4FZA6; by sequence model)
- Methanococcus maripaludis (strain C7 / ATCC BAA-1331): eno, Enolase (A6VJ31; by sequence model)
- Methanococcus maripaludis (strain DSM 14266 / JCM 13030 / NBRC 101832 / S2 / LL): eno, Enolase (Q6M075; by sequence model)
- Methanococcus vannielii (strain ATCC 35089 / DSM 1224 / JCM 13029 / OCM 148 / SB): eno, Enolase (A6US08; by sequence model)
- Methanocorpusculum labreanum (strain ATCC 43576 / DSM 4855 / Z): eno, Enolase (A2SSV1; by sequence model)
- Methanopyrus kandleri (strain AV19 / DSM 6324 / JCM 9639 / NBRC 100938): eno, Enolase (Q8TUV6; by sequence model)
- Methanosarcina acetivorans (strain ATCC 35395 / DSM 2834 / JCM 12185 / C2A): eno, Enolase (Q8TQ79; by sequence model)
- Methanosarcina barkeri (strain Fusaro / DSM 804): eno, Enolase (Q468E2; by sequence model)
- Methanosarcina mazei (strain ATCC BAA-159 / DSM 3647 / Goe1 / Go1 / JCM 11833 / OCM 88) (Methanosarcina frisia): eno, Enolase (Q8PT81; by sequence model)
- Methanosphaera stadtmanae (strain ATCC 43021 / DSM 3091 / JCM 11832 / MCB-3): eno, Enolase (Q2NG02; by sequence model)
- Methanospirillum hungatei JF-1 (strain ATCC 27890 / DSM 864 / NBRC 100397 / JF-1): eno2, Enolase 2 (Q2FLB5; by sequence model); eno1, Enolase 1 (Q2FQL9; by sequence model); eno3, Enolase 3 (Q2FTN3; by sequence model)
- Methanothermobacter thermautotrophicus (strain ATCC 29096 / DSM 1053 / JCM 10044 / NBRC 100330 / Delta H) (Methanobacterium thermoautotrophicum): eno, Enolase (O26149; by sequence model)
- Methanothrix thermoacetophila (strain DSM 6194 / JCM 14653 / NBRC 101360 / PT) (Methanosaeta thermophila): eno, Enolase (A0B7E8; by sequence model)
- Methylibium petroleiphilum (strain ATCC BAA-1232 / LMG 22953 / PM1): eno, Enolase (A2SJR2; by sequence model)
- Methylobacillus flagellatus (strain ATCC 51484 / DSM 6875 / VKM B-1610 / KT): eno, Enolase (Q1H011; by sequence model)
- Methylobacterium radiotolerans (strain ATCC 27329 / DSM 1819 / JCM 2831 / NBRC 15690 / NCIMB 10815 / 0-1): eno, Enolase (B1LZU6; by sequence model)
- Methylocella silvestris (strain DSM 15510 / CIP 108128 / LMG 27833 / NCIMB 13906 / BL2): eno, Enolase (B8EJT3; by sequence model)
- Methylococcus capsulatus (strain ATCC 33009 / NCIMB 11132 / Bath): eno2, Enolase 2 (Q604M4; by sequence model); eno1, Enolase 1 (Q606T2; by sequence model)
- Methylorubrum extorquens (strain CM4 / NCIMB 13688) (Methylobacterium extorquens): eno, Enolase (B7KRB4; by sequence model)
- Methylorubrum extorquens (strain PA1) (Methylobacterium extorquens): eno, Enolase (A9W6G9; by sequence model)
- Methylorubrum populi (strain ATCC BAA-705 / NCIMB 13946 / BJ001) (Methylobacterium populi): eno, Enolase (B1ZEJ8; by sequence model)
- Micrococcus luteus (strain ATCC 4698 / DSM 20030 / JCM 1464 / CCM 169 / CCUG 5858 / IAM 1056 / NBRC 3333 / NCIMB 9278 / NCTC 2665 / VKM Ac-2230) (Micrococcus lysodeikticus): eno, Enolase (C5C987; by sequence model)
- Microcystis aeruginosa (strain NIES-843 / IAM M-2473): eno, Enolase (B0JMP6; by sequence model)
- Moorella thermoacetica (strain ATCC 39073 / JCM 9320): eno, Enolase (Q2RLT8; by sequence model)
- Mus musculus (Mouse): Eno1, Alpha-enolase (P17182; physiological direction left-to-right and right-to-left; by similarity); Eno2, Gamma-enolase (P17183; physiological direction left-to-right and right-to-left; by similarity); Eno3, Beta-enolase (P21550; physiological direction left-to-right and right-to-left; by similarity); Eno4, Enolase 4 (Q8C042; physiological direction left-to-right and right-to-left; curator inference; PMID:23446454)
- Mycobacterium avium (strain 104): eno, Enolase (A0QBX4; by sequence model)
- Mycobacterium bovis (strain ATCC BAA-935 / AF2122/97): eno, Enolase (Q7U0U6; by sequence model)
- Mycobacterium bovis (strain BCG / Pasteur 1173P2): eno, Enolase (A1KHG1; by sequence model)
- Mycobacterium bovis (strain BCG / Tokyo 172 / ATCC 35737 / TMC 1019): eno, Enolase (C1AM14; by sequence model)
- Mycobacterium leprae (strain TN): eno, Enolase (Q9CD42; by sequence model)
- Mycobacterium marinum (strain ATCC BAA-535 / M): eno, Enolase (B2HDI5; by sequence model)
- Mycobacterium sp. (strain JLS): eno, Enolase (A3Q5F7; by sequence model)
- Mycobacterium sp. (strain KMS): eno, Enolase (A1UL09; by sequence model)
- Mycobacterium sp. (strain MCS): eno, Enolase (Q1B439; by sequence model)
- Mycobacterium tuberculosis (strain ATCC 25177 / H37Ra): eno, Enolase (A5U166; by sequence model)
- Mycobacterium tuberculosis (strain CDC 1551 / Oshkosh): eno, Enolase (P9WNL0; by sequence model)
- Mycobacterium tuberculosis (strain F11): eno, Enolase (A1QQ97; by sequence model)
- Mycobacterium ulcerans (strain Agy99): eno, Enolase (A0PW55; by sequence model)
- Mycobacteroides abscessus (strain ATCC 19977 / DSM 44196 / CCUG 20993 / CIP 104536 / JCM 13569 / NCTC 13031 / TMC 1543 / L948) (Mycobacterium abscessus): eno, Enolase (B1MKG1; by sequence model)
- Mycolicibacterium gilvum (strain PYR-GCK) (Mycobacterium gilvum (strain PYR-GCK)): eno, Enolase (A4T6L5; by sequence model)
- Mycolicibacterium paratuberculosis (strain ATCC BAA-968 / K-10) (Mycobacterium paratuberculosis): eno, Enolase (Q741U7; by sequence model)
- Mycolicibacterium smegmatis (strain ATCC 700084 / mc(2)155) (Mycobacterium smegmatis): eno, Enolase (A0R3B8; by sequence model)
- Mycolicibacterium vanbaalenii (strain DSM 7251 / JCM 13017 / BCRC 16820 / KCTC 9966 / NRRL B-24157 / PYR-1) (Mycobacterium vanbaalenii): eno, Enolase (A1TEE4; by sequence model)
- Mycoplasma capricolum subsp. capricolum (strain California kid / ATCC 27343 / NCTC 10154): eno, Enolase (Q2SSR3; by sequence model)
- Mycoplasma mobile (strain ATCC 43663 / 163K / NCTC 11711) (Mesomycoplasma mobile): eno, Enolase (Q6KIB0; by sequence model)
- Mycoplasma mycoides subsp. mycoides SC (strain CCUG 32753 / NCTC 10114 / PG1): eno, Enolase (Q6MTZ2; by sequence model)
- Mycoplasmoides genitalium (strain ATCC 33530 / DSM 19775 / NCTC 10195 / G37) (Mycoplasma genitalium): eno, Enolase (P47647; by sequence model)
- Mycoplasmoides pneumoniae (strain ATCC 29342 / M129 / Subtype 1) (Mycoplasma pneumoniae): eno, Enolase (P75189; by sequence model)
- Mycoplasmopsis agalactiae (strain NCTC 10123 / CIP 59.7 / PG2) (Mycoplasma agalactiae): eno, Enolase (A5IYA8; by sequence model)
- Mycoplasmopsis pulmonis (strain UAB CTIP) (Mycoplasma pulmonis): eno, Enolase (Q98Q50; by sequence model)
- Mycoplasmopsis synoviae (strain 53) (Mycoplasma synoviae): eno, Enolase (Q4A740; by sequence model)
- Myxococcus xanthus (strain DK1622): eno, Enolase (Q1D401; by sequence model)
- Natranaerobius thermophilus (strain ATCC BAA-1301 / DSM 18059 / JW/NM-WN-LF): eno, Enolase (B2A6Z1; by sequence model)
- Natronomonas pharaonis (strain ATCC 35678 / DSM 2160 / CIP 103997 / JCM 8858 / NBRC 14720 / NCIMB 2260 / Gabara) (Halobacterium pharaonis): eno, Enolase (Q3IQT0; by sequence model)
- Nautilia profundicola (strain ATCC BAA-1463 / DSM 18972 / AmH): eno, Enolase (B9L7U3; by sequence model)
- Neisseria gonorrhoeae (strain ATCC 700825 / FA 1090): eno, Enolase (Q5F8Z2; by sequence model)
- Neisseria gonorrhoeae (strain NCCP11945): eno, Enolase (B4RMD8; by sequence model)
- Neisseria meningitidis serogroup A / serotype 4A (strain DSM 15465 / Z2491): eno, Enolase (Q9JU46; by sequence model)
- Neisseria meningitidis serogroup B (strain ATCC BAA-335 / MC58): eno, Enolase (Q9JZ53; by sequence model)
- Neisseria meningitidis serogroup C (strain 053442): eno, Enolase (A9LZL4; by sequence model)
- Neisseria meningitidis serogroup C / serotype 2a (strain ATCC 700532 / DSM 15464 / FAM18): eno, Enolase (A1KUB6; by sequence model)
- Neocallimastix frontalis (Rumen fungus): Enolase (P42894)
- Neurospora crassa (strain ATCC 24698 / 74-OR23-1A / CBS 708.71 / DSM 1257 / FGSC 987): emp-7, Enolase (Q7RV85)
- Nitratidesulfovibrio vulgaris (strain ATCC 29579 / DSM 644 / CCUG 34227 / NCIMB 8303 / VKM B-1760 / Hildenborough) (Desulfovibrio vulgaris): eno, Enolase (Q72F92; by sequence model)
- Nitratidesulfovibrio vulgaris (strain DP4) (Desulfovibrio vulgaris): eno, Enolase (A1VGV5; by sequence model)
- Nitratiruptor sp. (strain SB155-2): eno, Enolase (A6Q5K4; by sequence model)
- Nitrobacter hamburgensis (strain DSM 10229 / NCIMB 13809 / X14): eno, Enolase (Q1QMI9; by sequence model)
- Nitrobacter winogradskyi (strain ATCC 25391 / DSM 10237 / CIP 104748 / NCIMB 11846 / Nb-255): eno, Enolase (Q3SRK4; by sequence model)
- Nitrosococcus oceani (strain ATCC 19707 / BCRC 17464 / JCM 30415 / NCIMB 11848 / C-107): eno, Enolase (Q3JCT1; by sequence model)
- Nitrosomonas europaea (strain ATCC 19718 / CIP 103999 / KCTC 2705 / NBRC 14298): eno, Enolase (O85348; by sequence model)
- Nitrosomonas eutropha (strain DSM 101675 / C91 / Nm57): eno, Enolase (Q0AD93; by sequence model)
- Nitrosospira multiformis (strain ATCC 25196 / NCIMB 11849 / C 71): eno, Enolase (Q2Y9P0; by sequence model)
- Nocardia farcinica (strain IFM 10152): eno, Enolase (Q5YQ30; by sequence model)
- Nocardioides sp. (strain ATCC BAA-499 / JS614): eno, Enolase (A1SF66; by sequence model)
- Nostoc punctiforme (strain ATCC 29133 / PCC 73102): eno, Enolase (B2J1R2; by sequence model)
- Nostoc sp. (strain PCC 7120 / SAG 25.82 / UTEX 2576): eno, Enolase (Q8YRB0; by sequence model)
- Novosphingobium aromaticivorans (strain ATCC 700278 / DSM 12444 / CCUG 56034 / CIP 105152 / NBRC 16084 / F199): eno, Enolase (Q2G662; by sequence model)
- Oceanobacillus iheyensis (strain DSM 14371 / CIP 107618 / JCM 11309 / KCTC 3954 / HTE831): eno, Enolase (Q8ENP5; by sequence model)
- Oenococcus oeni (strain ATCC BAA-331 / PSU-1): eno, Enolase (Q04DH2; by sequence model)
- Oleidesulfovibrio alaskensis (strain ATCC BAA-1058 / DSM 17464 / G20) (Desulfovibrio alaskensis): eno, Enolase (Q316Q0; by sequence model)
- Onion yellows phytoplasma (strain OY-M): eno, Enolase (Q6YQT9; by sequence model)
- Oryctolagus cuniculus (Rabbit): ENO3, Beta-enolase (P25704; physiological direction left-to-right and right-to-left; by similarity)
- Oryza sativa subsp. japonica (Rice): ENO1, Enolase (Q42971)
- Paenarthrobacter aurescens (strain TC1): eno, Enolase (A1R485; by sequence model)
- Paraburkholderia phymatum (strain DSM 17167 / CIP 108236 / LMG 21445 / STM815) (Burkholderia phymatum): eno, Enolase (B2JIX0; by sequence model)
- Paraburkholderia phytofirmans (strain DSM 17436 / LMG 22146 / PsJN) (Burkholderia phytofirmans): eno, Enolase (B2SXU9; by sequence model)
- Paraburkholderia xenovorans (strain LB400): eno, Enolase (Q13X07; by sequence model)
- Paracidovorax citrulli (strain AAC00-1) (Acidovorax citrulli): eno, Enolase (A1TLS5; by sequence model)
- Paracoccus denitrificans (strain Pd 1222): eno, Enolase (A1B9D2; by sequence model)
- Parafrankia sp. (strain EAN1pec): eno, Enolase (A8L149; by sequence model)
- Paramagnetospirillum magneticum (strain ATCC 700264 / AMB-1) (Magnetospirillum magneticum): eno, Enolase (Q2W698; by sequence model)
- Parasynechococcus marenigrum (strain WH8102): eno, Enolase (Q7U3T1; by sequence model)
- Parvibaculum lavamentivorans (strain DS-1 / DSM 13023 / NCIMB 13966): eno, Enolase (A7HXW7; by sequence model)
- Pasteurella multocida (strain Pm70): eno, Enolase (P57975; by sequence model)
- Pectobacterium atrosepticum (strain SCRI 1043 / ATCC BAA-672) (Erwinia carotovora subsp. atroseptica): eno, Enolase (Q6D182; by sequence model)
- Pectobacterium carotovorum subsp. carotovorum (strain PC1): eno, Enolase (C6DDJ5; by sequence model)
- Pediococcus pentosaceus (strain ATCC 25745 / CCUG 21536 / LMG 10740 / 183-1w): eno, Enolase (Q03GW5; by sequence model)
- Pelagibacter ubique (strain HTCC1062): eno, Enolase (Q4FM37; by sequence model)
